Organism: Desulfovibrionales
Source: RegPrecise 3
Regulator type: Transcription factor
Genomes: Desulfovibrio vulgaris Hildenborough (1 genes); Desulfomicrobium baculatum DSM 4028 (1 genes)
Most common sites: TGAGTGACCC-(14)-AAAGTGCCCC, TAATTGGACT-(15)-AAATTGGCCC

Regulated gene orthologs, most conserved first:
- PF00892 (Permease of the drug/metabolite transporter (DMT) superfamily): 2 of 2 genomes (DVU2952, Dbac_0438)

Regulog: DVU2953 - Desulfovibrionales
Biological process: Metabolite transport
Regulator family: GntR/MocR
